Curated chemical-gene interactions, Comparative Toxicogenomics Database
Organism: organism not stated

Interactions in context:
- the compound inhibits the reaction [ifenprodil binds to GRIN2B protein] (PMID 22050212)

Compound: 2-(4-benzylpiperidin-1-yl)-1-(6-hydroxy-1H-indol-3-yl)ethanone (MeSH C570545)
